Reaction: NAD+ + H2O + (3R)-beta-Leucine <-> NADH + H+ + NH3 + 3-Oxo-4-methylpentanoate (SABIO-RK)